Category: SPIN/STSY
Organism: Homo sapiens
Source: UniProt family, family

Members (5):
SPIN1, SPIN2A, SPIN2B, SPIN3, SPIN4